Organism: Streptomyces lividans

Sub-pathway: AMP from ADP
Step 1 of 1: Adenylate kinase, gene adk, UniProt P49974, EC 2.7.4.3
  AMP + ATP = 2 ADP [RHEA:12973]
  Location: Cytoplasm
  Evidence for the pathway: by sequence model

Pathway: AMP biosynthesis via salvage pathway (purine metabolism) in Streptomyces lividans.
